# bckdk, branched chain ketoacid dehydrogenase kinase (Danio rerio)

Lipid-related gene in the LIPID MAPS Proteome Database (LMP011527). Gene ID 282677. UniProt Q7ZTZ7.

Synonyms: cb233; zgc:55984; wu:fa04g07; wu:fb80b08
GO function: kinase activity (IEA)
Domains: Branched-chain alpha-ketoacid dehydrogenase kinase/Pyruvate dehydrogenase kinase, N-terminal; Histidine kinase-like ATPase, C-terminal domain; Signal transduction histidine kinase, core; Signal transduction histidine kinase-related protein, C-terminal